EC 5.3.1.25: L-fucose isomerase (BRENDA)
Reaction: L-fucopyranose = L-Fuculose
Class: Isomerases > Intramolecular oxidoreductases > Interconverting aldoses and ketoses, and related compounds
Synonyms: Isomerase, L-fucose, Fucose isomerase, D-Arabinose isomerase, D-Arabinose (L-Fucose) isomerase, EC 5.3.1.3, L-Fucose isomerase, L-fucose ketol-isomerase, FucI, FcsI
BRENDA pathways: degradation of hexoses
KEGG pathways: Fructose and mannose metabolism; Microbial metabolism in diverse environments
MetaCyc pathways: L-fucose degradation I

Protein:
- Escherichia coli, Klebsiella pneumoniae, Klebsiella pneumoniae PRL-R3, Escherichia coli B/r, Klebsiella pneumoniae M-7, Salmonella enterica subsp. enterica serovar Typhimurium, Streptococcus pneumoniae [Garcia-Junceda 1995, Mortlock 1966, Oliver 1969, Boulter 1973, Izumori 1974, Yamanaka 1975, Yamanaka 1976, Old 1977, Izumori 1979, Seemann 1997, LeBlanc D.J.; Mortlock 1971, Lu 1989, Chen 1987, Higgins 2014]
- mutants which are capable of utilizing D-arabinose as a sole source of carbon and energy for growth; Klebsiella pneumoniae [Oliver 1971b]
- wild type and mutant strains which constitutively synthesize the enzyme; Escherichia coli [Bartkus 1986]
- wild type enzyme and constitutive mutants; Klebsiella pneumoniae, Klebsiella pneumoniae W70 [Martin 1976]
- wild type strain PRL-R3 and two constitutive mutants, 502 and 510; Klebsiella pneumoniae [Oliver 1971a]
- dai (C0SSE7); Aeribacillus pallidus [Takeda 2010]
- fucI (A4XJ56); Caldicellulosiruptor saccharolyticus [Ju 2010]
- fucI (B8E1T1); Dictyoglomus turgidum, Dictyoglomus turgidum DSM 6724 [Hong 2012]
- fucI (P69922); Escherichia coli [Wen 2016]

Reaction and mechanism:
- L-fucopyranose = L-fuculose (protein environment suggests strongly that the reaction belongs to the ene-diol type); Escherichia coli [Seemann 1997]

Natural substrates and products:
- D-altrose -> D-psicose; Dictyoglomus turgidum, Dictyoglomus turgidum DSM 6724 [Hong 2012]
- D-Arabinose -> ? (L-fuculose 1-phosphate is the inducer); Escherichia coli [Bartkus 1986]
- D-Arabinose -> ? (deficiency of the enzyme results in loss of activity to utilize D-arabinose); Escherichia coli [LeBlanc D.J.; Mortlock 1971]
- D-Arabinose -> ? (the enzyme catalyzes the first reaction in the degradation of D-arabinose); Klebsiella pneumoniae [Oliver 1971b]
- D-arabinose -> D-ribose; Dictyoglomus turgidum, Dictyoglomus turgidum DSM 6724 [Hong 2012]
- L-Fucose -> ? (L-fucose catabolic enzyme); Klebsiella pneumoniae, Klebsiella pneumoniae W70 [Martin 1976]
- L-Fucose -> ? (enzyme of the metabolic pathway of L-fucose); Escherichia coli [Garcia-Junceda 1995, LeBlanc D.J.; Mortlock 1971]
- L-Fucose -> L-Fuculose; Aeribacillus pallidus, Caldicellulosiruptor saccharolyticus [Takeda 2010, Ju 2010]
- L-Fucose -> L-Fuculose (highest activity); Dictyoglomus turgidum, Dictyoglomus turgidum DSM 6724 [Hong 2012]
- L-galactose -> L-tagatose; Dictyoglomus turgidum, Dictyoglomus turgidum DSM 6724 [Hong 2012]

Substrates and products:
- D-arabinose -> D-ribulose; Klebsiella pneumoniae, Klebsiella pneumoniae PRL-R3, Escherichia coli, Escherichia coli B/r [Mortlock 1966, Oliver 1969, Oliver 1971a, Oliver 1971b, Boulter 1973, Bartkus 1986, LeBlanc D.J.; Mortlock 1971]
- L-Fucose -> L-Fuculose; Escherichia coli, Klebsiella pneumoniae, Klebsiella pneumoniae PRL-R3, Escherichia coli B/r, Klebsiella pneumoniae M-7, Salmonella enterica subsp. enterica serovar Typhimurium, Klebsiella pneumoniae W70 [Garcia-Junceda 1995, Mortlock 1966, Boulter 1973, Izumori 1974, Old 1977, LeBlanc D.J.; Mortlock 1971, Martin 1976]
- L-Xylose -> L-Xylulose; Klebsiella pneumoniae, Klebsiella pneumoniae PRL-R3 [Mortlock 1966]

Metals and ions:
- Mg2+ and Ca2+ show no crucial effect on the enzyme activity; Dictyoglomus turgidum [Hong 2012]
- Co2+ (about 5fold stimulation of activity at 1 mM); Dictyoglomus turgidum [Hong 2012]
- Co2+ (stimulates); Escherichia coli [Boulter 1973]
- Mg2+ (about 2fold stimulation of activity at 1 mM); Dictyoglomus turgidum [Hong 2012]
- Mn2+; Aeribacillus pallidus, Caldicellulosiruptor saccharolyticus [Takeda 2010, Ju 2010]
- Mn2+ (required); Klebsiella pneumoniae [Mortlock 1966, Yamanaka 1975]
- Mn2+ (required for maximum activity (more than 10fold stimulation of activity at 1 mM), the enzyme contains one atom per monomer); Dictyoglomus turgidum [Hong 2012]
- Mn2+ (stimulates); Escherichia coli [Boulter 1973]
- Zn2+ (about 3fold stimulation of activity at 1 mM); Dictyoglomus turgidum [Hong 2012]

Inhibitors (-):
- 2-amino-2-methyl-1,3-propanediol; Klebsiella pneumoniae [Yamanaka 1975, Yamanaka 1976]
- Cd2+; Escherichia coli [Boulter 1973]
- Cu2+ (inhibitory at 1 mM); Dictyoglomus turgidum [Hong 2012]
- D-arabitol; Klebsiella pneumoniae [Izumori 1974, Yamanaka 1975]
- dithioerythritol; Klebsiella pneumoniae [Oliver 1969]
- dithiothreitol (competitive); Klebsiella pneumoniae [Oliver 1969]
- Dulcitol; Escherichia coli [Boulter 1973]
- EDTA (complete inhibition at 1 mM); Dictyoglomus turgidum [Hong 2012]
- EDTA (plus L-His); Klebsiella pneumoniae [Izumori 1979]
- Fe2+ (inhibitory at 1 mM); Dictyoglomus turgidum [Hong 2012]
- His (L-His: activates in presence of Mn2+, strong noncompetitive inhibition without metal ion or in presence of Mg2+, Sr2+, Ca2+, Na+ or K+. D-His has almost the same effect as L-His); Klebsiella pneumoniae [Izumori 1979]
- L-arabitol; Escherichia coli, Klebsiella pneumoniae [Boulter 1973, Izumori 1974]
- L-fucitol; Aeribacillus pallidus [Takeda 2010]
- ribitol; Klebsiella pneumoniae, Escherichia coli [Oliver 1969, Boulter 1973, Izumori 1974, Yamanaka 1975]
- sorbitol; Escherichia coli [Boulter 1973]
- tert-Butylamine weak; Klebsiella pneumoniae [Yamanaka 1976]
- Tris; Klebsiella pneumoniae [Yamanaka 1975, Yamanaka 1976]
- xylitol; Klebsiella pneumoniae [Izumori 1974, Yamanaka 1975]

KM:
- 140 mM for D-arabinose (wild type strain PRL-R3); Klebsiella pneumoniae [Oliver 1971a]
- 140 mM for L-fucose (mutant enzyme D373A, at pH 7.0 and 80°C); Dictyoglomus turgidum [Hong 2012]
- 141 mM for L-fucose; Caldicellulosiruptor saccharolyticus [Ju 2010]
- 148 mM for L-fucose (mutant enzyme V131A, at pH 7.0 and 80°C); Dictyoglomus turgidum [Hong 2012]
- 160 mM for D-arabinose (D-arabinose); Klebsiella pneumoniae [Izumori 1974, Yamanaka 1975]
- 160 mM for D-arabinose (constitutive mutant 502); Klebsiella pneumoniae [Oliver 1971a]
- 166 mM for L-fucose (mutant enzyme M197A, at pH 7.0 and 80°C); Dictyoglomus turgidum [Hong 2012]
- 170 mM for D-arabinose (E. coli B/r); Escherichia coli [Boulter 1973]
- 202 mM for L-fucose (mutant enzyme I199A, at pH 7.0 and 80°C); Dictyoglomus turgidum [Hong 2012]
- 220 mM for D-arabinose; Klebsiella pneumoniae [Mortlock 1966]
- 225 mM for L-fucose (mutant enzyme Q314A, at pH 7.0 and 80°C); Dictyoglomus turgidum [Hong 2012]
- 280 mM for D-arabinose (E. coli K-12); Escherichia coli [Boulter 1973]
- 302 mM for L-fucose (mutant enzyme Y451A, at pH 7.0 and 80°C); Dictyoglomus turgidum [Hong 2012]
- 339 mM for L-fucose (mutant enzyme N538A, at pH 7.0 and 80°C); Dictyoglomus turgidum [Hong 2012]
- 35 mM for L-fucose (constitutive mutant 531); Klebsiella pneumoniae [Oliver 1971a]
- 385 mM for L-fucose (mutant enzyme S405A, at pH 7.0 and 80°C); Dictyoglomus turgidum [Hong 2012]
- 42 mM for L-fucose (E. coli B/r); Escherichia coli [Boulter 1973]
- 45 mM for L-fucose (E. coli K-12); Escherichia coli [Boulter 1973]
- 50 mM for L-fucose (constitutive mutant 502); Klebsiella pneumoniae [Oliver 1971a]
- 51 mM for L-fucose; Klebsiella pneumoniae [Izumori 1974, Yamanaka 1975]
- 52 mM for L-fucose (mutant enzyme H539A, at pH 7.0 and 80°C); Dictyoglomus turgidum [Hong 2012]
- 55 mM for L-fucose (wild type strain PRL-R3); Klebsiella pneumoniae [Oliver 1971a]
- 72 mM for L-fucose (wild type enzyme, at pH 7.0 and 80°C); Dictyoglomus turgidum [Hong 2012]
- 77 mM for L-fucose (mutant enzyme W102A, at pH 7.0 and 80°C); Dictyoglomus turgidum [Hong 2012]
- 85 mM for L-fucose (mutant enzyme R30A, at pH 7.0 and 80°C); Dictyoglomus turgidum [Hong 2012]
- 86 mM for L-fucose (mutant enzyme F452A, at pH 7.0 and 80°C); Dictyoglomus turgidum [Hong 2012]
- 90 mM for L-fucose (mutant enzyme W510A, at pH 7.0 and 80°C); Dictyoglomus turgidum [Hong 2012]
- 92 mM for L-fucose (mutant enzyme N404A, at pH 7.0 and 80°C); Dictyoglomus turgidum [Hong 2012]
- 98 mM for D-arabinose (constitutive mutant 531); Klebsiella pneumoniae [Oliver 1971a]

kcat:
- 0.1985 s-1 for L-fucose; Caldicellulosiruptor saccharolyticus [Ju 2010]
- 10.37 s-1 for L-fucose (mutant enzyme N404A, at pH 7.0 and 80°C); Dictyoglomus turgidum [Hong 2012]
- 114.8 s-1 for L-fucose (mutant enzyme N538A, at pH 7.0 and 80°C); Dictyoglomus turgidum [Hong 2012]
- 17.83 s-1 for L-fucose (mutant enzyme M197A, at pH 7.0 and 80°C); Dictyoglomus turgidum [Hong 2012]
- 19.17 s-1 for L-fucose (mutant enzyme W102A, at pH 7.0 and 80°C); Dictyoglomus turgidum [Hong 2012]
- 2.58 s-1 for L-fucose (mutant enzyme W510A, at pH 7.0 and 80°C); Dictyoglomus turgidum [Hong 2012]
- 20.33 s-1 for L-fucose (mutant enzyme F452A, at pH 7.0 and 80°C); Dictyoglomus turgidum [Hong 2012]
- 216.7 s-1 for L-fucose (mutant enzyme V131A, at pH 7.0 and 80°C); Dictyoglomus turgidum [Hong 2012]
- 235 s-1 for L-fucose (mutant enzyme S405A, at pH 7.0 and 80°C); Dictyoglomus turgidum [Hong 2012]
- 258.3 s-1 for L-fucose (wild type enzyme, at pH 7.0 and 80°C); Dictyoglomus turgidum [Hong 2012]
- 3.37 s-1 for L-fucose (mutant enzyme H539A, at pH 7.0 and 80°C); Dictyoglomus turgidum [Hong 2012]
- 33.33 s-1 for L-fucose (mutant enzyme I199A, at pH 7.0 and 80°C); Dictyoglomus turgidum [Hong 2012]
- 41 s-1 for L-fucose (mutant enzyme Y451A, at pH 7.0 and 80°C); Dictyoglomus turgidum [Hong 2012]
- 53.83 s-1 for L-fucose (mutant enzyme R30A, at pH 7.0 and 80°C); Dictyoglomus turgidum [Hong 2012]
- 7.38 s-1 for L-fucose (mutant enzyme Q314A, at pH 7.0 and 80°C); Dictyoglomus turgidum [Hong 2012]
- 8 s-1 for L-fucose (mutant enzyme D373A, at pH 7.0 and 80°C); Dictyoglomus turgidum [Hong 2012]

kcat/KM:
- 0.03 mM-1 s-1 for L-fucose (mutant enzyme Q314A, at pH 7.0 and 80°C); Dictyoglomus turgidum [Hong 2012]
- 0.03 mM-1 s-1 for L-fucose (mutant enzyme W510A, at pH 7.0 and 80°C); Dictyoglomus turgidum [Hong 2012]
- 0.06 mM-1 s-1 for L-fucose (mutant enzyme D373A, at pH 7.0 and 80°C); Dictyoglomus turgidum [Hong 2012]
- 0.07 mM-1 s-1 for L-fucose (mutant enzyme H539A, at pH 7.0 and 80°C); Dictyoglomus turgidum [Hong 2012]
- 0.11 mM-1 s-1 for L-fucose (mutant enzyme M197A, at pH 7.0 and 80°C); Dictyoglomus turgidum [Hong 2012]
- 0.11 mM-1 s-1 for L-fucose (mutant enzyme N404A, at pH 7.0 and 80°C); Dictyoglomus turgidum [Hong 2012]
- 0.14 mM-1 s-1 for L-fucose (mutant enzyme Y451A, at pH 7.0 and 80°C); Dictyoglomus turgidum [Hong 2012]
- 0.16 mM-1 s-1 for L-fucose (mutant enzyme I199A, at pH 7.0 and 80°C); Dictyoglomus turgidum [Hong 2012]
- 0.23 mM-1 s-1 for L-fucose (mutant enzyme F452A, at pH 7.0 and 80°C); Dictyoglomus turgidum [Hong 2012]
- 0.25 mM-1 s-1 for L-fucose (mutant enzyme W102A, at pH 7.0 and 80°C); Dictyoglomus turgidum [Hong 2012]
- 0.33 mM-1 s-1 for L-fucose (mutant enzyme N538A, at pH 7.0 and 80°C); Dictyoglomus turgidum [Hong 2012]
- 0.62 mM-1 s-1 for L-fucose (mutant enzyme R30A, at pH 7.0 and 80°C); Dictyoglomus turgidum [Hong 2012]
- 0.62 mM-1 s-1 for L-fucose (mutant enzyme S405A, at pH 7.0 and 80°C); Dictyoglomus turgidum [Hong 2012]
- 1.48 mM-1 s-1 for L-fucose (mutant enzyme V131A, at pH 7.0 and 80°C); Dictyoglomus turgidum [Hong 2012]
- 3.58 mM-1 s-1 for L-fucose (wild type enzyme, at pH 7.0 and 80°C); Dictyoglomus turgidum [Hong 2012]

Specific activity:
- 0.35 µmol/min/mg (mutant enzyme W510A, using L-fucose as substrate, at pH 7.0 and 80°C); Dictyoglomus turgidum [Hong 2012]
- 0.47 µmol/min/mg (mutant enzyme D373A, using L-fucose as substrate, at pH 7.0 and 80°C); Dictyoglomus turgidum [Hong 2012]
- 0.67 µmol/min/mg (mutant enzyme Y451A, using L-fucose as substrate, at pH 7.0 and 80°C); Dictyoglomus turgidum [Hong 2012]
- 0.93 µmol/min/mg (mutant enzyme Q314A, using L-fucose as substrate, at pH 7.0 and 80°C); Dictyoglomus turgidum [Hong 2012]
- 1.3 µmol/min/mg (mutant enzyme N404A, using L-fucose as substrate, at pH 7.0 and 80°C); Dictyoglomus turgidum [Hong 2012]
- 1.4 µmol/min/mg (purification step crude extract, substrate L-fucose); Caldicellulosiruptor saccharolyticus [Ju 2010]
- 10 µmol/min/mg (purification step heat treatment, substrate L-fucose); Caldicellulosiruptor saccharolyticus [Ju 2010]
- 2.1 µmol/min/mg (mutant enzyme H539A, using L-fucose as substrate, at pH 7.0 and 80°C); Dictyoglomus turgidum [Hong 2012]
- 2.4 µmol/min/mg (mutant enzyme M197A, using L-fucose as substrate, at pH 7.0 and 80°C); Dictyoglomus turgidum [Hong 2012]
- 2.5 µmol/min/mg (mutant enzyme W102A, using L-fucose as substrate, at pH 7.0 and 80°C); Dictyoglomus turgidum [Hong 2012]
- 2.6 µmol/min/mg (mutant enzyme F452A, using L-fucose as substrate, at pH 7.0 and 80°C); Dictyoglomus turgidum [Hong 2012]
- 25.1 µmol/min/mg (D-arabinose, constitutive mutant 502); Klebsiella pneumoniae [Oliver 1971a]
- 27 µmol/min/mg (mutant enzyme V131A, using L-fucose as substrate, at pH 7.0 and 80°C); Dictyoglomus turgidum [Hong 2012]
- 3.4 µmol/min/mg (mutant enzyme R30A, using L-fucose as substrate, at pH 7.0 and 80°C); Dictyoglomus turgidum [Hong 2012]
- 30 µmol/min/mg (mutant enzyme S405A, using L-fucose as substrate, at pH 7.0 and 80°C); Dictyoglomus turgidum [Hong 2012]
- 33 µmol/min/mg (wild type enzyme, using L-fucose as substrate, at pH 7.0 and 80°C); Dictyoglomus turgidum [Hong 2012]
- 4.3 µmol/min/mg (mutant enzyme I199A, using L-fucose as substrate, at pH 7.0 and 80°C); Dictyoglomus turgidum [Hong 2012]
- 43.5 µmol/min/mg (L-fucose, constitutuve mutant 502); Klebsiella pneumoniae [Oliver 1971a]
- 6 µmol/min/mg; Klebsiella pneumoniae [Yamanaka 1975]
- 6.8 µmol/min/mg (mutant enzyme N538A, using L-fucose as substrate, at pH 7.0 and 80°C); Dictyoglomus turgidum [Hong 2012]
- 63.3 µmol/min/mg (Escherichia coli K-12); Escherichia coli [Boulter 1973]
- 63.7 µmol/min/mg (Escherichia coli B/r); Escherichia coli [Boulter 1973]
- 76 µmol/min/mg (purification step His-Trap column, substrate L-fucose); Caldicellulosiruptor saccharolyticus [Ju 2010]

Function:
- physiological function (fucose-processing enzymes fucose isomerase (FcsI), fuculose kinase (FcsK), and fuculose-1-phosphate aldolase (FcsA) act in a sequential manner to ultimately produce dihydroxyacetone phosphate. Fuculose-1-phosphate appears to act as an inducing molecule for activation of the fucose operon. The Streptococcus pneumoniae fucose-processing pathway has a nonmetabolic role in the interaction of this bacterium with its human host); Streptococcus pneumoniae [Higgins 2014]

Source tissue:
- culture condition:arabinose-grown cell; Klebsiella pneumoniae [Izumori 1974]
- culture condition:arabinose-grown cell (L-fucose induced culture of strain K-12 and D-arabinose-induced culture of strain B/r); Escherichia coli [Boulter 1973]
- culture condition:D-arabinose-induced cell (strain B/r); Escherichia coli [Boulter 1973]
- culture condition:L-fucose-induced cell (strain K-12); Escherichia coli [Boulter 1973]

Variants:
- D349A (inactive); Dictyoglomus turgidum [Hong 2012]
- D349D (inactive); Dictyoglomus turgidum [Hong 2012]
- D349K (inactive); Dictyoglomus turgidum [Hong 2012]
- D349Q (inactive); Dictyoglomus turgidum [Hong 2012]
- D349W (inactive); Dictyoglomus turgidum [Hong 2012]
- D373A (the mutation results in a substantial increase in Km value); Dictyoglomus turgidum [Hong 2012]
- D373E (inactive); Dictyoglomus turgidum [Hong 2012]
- D373K (inactive); Dictyoglomus turgidum [Hong 2012]
- D373Q (inactive); Dictyoglomus turgidum [Hong 2012]
- D373W (inactive); Dictyoglomus turgidum [Hong 2012]
- F452A (the mutation results in decreases in kcat, but has little effect on Km value); Dictyoglomus turgidum [Hong 2012]
- I199A (the mutation results in a substantial increase in Km value); Dictyoglomus turgidum [Hong 2012]
- M197A (the mutation results in a substantial increase in Km value); Dictyoglomus turgidum [Hong 2012]
- N404A (the mutation results in decreases in kcat, but has little effect on Km value); Dictyoglomus turgidum [Hong 2012]
- N538A (the mutation results in a substantial increase in Km value); Dictyoglomus turgidum [Hong 2012]
- Q314A (the mutation results in a substantial increase in Km value); Dictyoglomus turgidum [Hong 2012]
- R30A (the mutation results in decreases in kcat, but has little effect on Km value); Dictyoglomus turgidum [Hong 2012]
- S405A (the mutation results in a substantial increase in Km value); Dictyoglomus turgidum [Hong 2012]
- V131A (the mutation results in a substantial increase in Km value); Dictyoglomus turgidum [Hong 2012]
- W102A (the mutation results in decreases in kcat, but has little effect on Km value); Dictyoglomus turgidum [Hong 2012]
- W510A (the mutation results in decreases in kcat, but has little effect on Km value); Dictyoglomus turgidum [Hong 2012]
- Y451A (the mutation results in a substantial increase in Km value); Dictyoglomus turgidum [Hong 2012]

Subunits:
- hexamer (6 * 64976, crystallographic data); Escherichia coli [Seemann 1997]
- homohexamer; Aeribacillus pallidus [Takeda 2010]
- homohexamer (6 * 68000, His6-tagged enzyme, SDS-PAGE); Dictyoglomus turgidum [Hong 2012]
- homohexamer (6 * 68363, His6-tagged enzyme, calculated from amino acid sequence); Dictyoglomus turgidum [Hong 2012]
- homotrimer (3 * 68000 Da); Caldicellulosiruptor saccharolyticus [Ju 2010]
- tetramer (4 * 84600, Escherichia coli B/r, high speed sedimentation of enzyme dissociated into subunits by protonation at pH 2 or dialysis against buffer containing 8 M urea); Escherichia coli [Boulter 1973]
- tetramer (4 * 90900, Escherichia coli K-12, high speed sedimentation of enzyme dissociated into subunits by protonation at pH 2 or dialysis against buffer containing 8 M urea); Escherichia coli [Boulter 1973]

Molecular weight:
- 204000 Da (homotrimer, determined by gel filtration); Caldicellulosiruptor saccharolyticus [Ju 2010]
- 250000 Da (gel filtration); Klebsiella pneumoniae [Izumori 1974, Yamanaka 1975]
- 342000 Da (strain B/r, high-speed equilibrium sedimentation); Escherichia coli [Boulter 1973]
- 355000 Da (strain K-12, high-speed equilibrium sedimentation); Escherichia coli [Boulter 1973]
- 390000 Da; Escherichia coli [Seemann 1997]
- 410000 Da (gel filtration); Dictyoglomus turgidum [Hong 2012]
- 64976 Da (6 * 64976, crystallographic data); Escherichia coli [Seemann 1997]
- 68000 Da (6 * 68000, His6-tagged enzyme, SDS-PAGE); Dictyoglomus turgidum [Hong 2012]
- 68000 Da (determined by SDS-PAGE); Caldicellulosiruptor saccharolyticus [Ju 2010]
- 68110 Da (theoretical); Caldicellulosiruptor saccharolyticus [Ju 2010]
- 68363 Da (6 * 68363, His6-tagged enzyme, calculated from amino acid sequence); Dictyoglomus turgidum [Hong 2012]
- 84600 Da (4 * 84600, Escherichia coli B/r, high speed sedimentation of enzyme dissociated into subunits by protonation at pH 2 or dialysis against buffer containing 8 M urea); Escherichia coli [Boulter 1973]
- 90900 Da (4 * 90900, Escherichia coli K-12, high speed sedimentation of enzyme dissociated into subunits by protonation at pH 2 or dialysis against buffer containing 8 M urea); Escherichia coli [Boulter 1973]

pH optimum:
- 7; Klebsiella pneumoniae, Dictyoglomus turgidum [Mortlock 1966, Hong 2012]
- 7 (L-fucose isomerization); Caldicellulosiruptor saccharolyticus [Ju 2010]
- 8-10; Escherichia coli, Klebsiella pneumoniae [Boulter 1973, Yamanaka 1975]
- 9.3 (D-arabinose); Klebsiella pneumoniae [Izumori 1974]
- 9.3 (L-fucose); Klebsiella pneumoniae [Izumori 1974]

pH range:
- 6.5-8.5 (about 80% activity at pH 6.5, 100% activity at pH 7.0, about 80% activity at pH 7.5, about 60% activity at pH 8.0, about 50% activity at pH 8.5); Dictyoglomus turgidum [Hong 2012]
- 7-10 (7.0: sharp decrease in activity below, 8.0-10.0: maximal activity); Escherichia coli [Boulter 1973]

Temperature optimum:
- 75 °C (L-fucose isomerization); Caldicellulosiruptor saccharolyticus [Ju 2010]
- 80 °C; Dictyoglomus turgidum [Hong 2012]

Temperature range:
- 65-90 °C (about 50% activity at 65°C, about 60% activity at 70°C, about 75% activity at 75°C, 100% activity at 80°C, about 75% activity at 85°C, about 60% activity at 90°C); Dictyoglomus turgidum [Hong 2012]

Thermal stability:
- 55 °C (about 40% loss of activity after 10 min without dithiothreitol, stable in presence of dithiothreitol); Klebsiella pneumoniae [Mortlock 1966]
- 80 °C (the enzyme has half-lives of 20, 12, 7, 5, and 2 h at 65, 70,75, 80, and 85°C, respectively); Dictyoglomus turgidum [Hong 2012]

Stability:
- dithiothreitol protects from thermal inactivation at 55 C; Klebsiella pneumoniae [Oliver 1971a]

Storage:
- 2°C, crystalline enzyme is stable as a sediment in polyethylene glycol solution for at least 1 month; Klebsiella pneumoniae [Yamanaka 1975]
- stable for more than 1 month in 50 mM Tris-HCl buffer at pH 7.5 containing 1 mM MnCl2 and mercaptoethanol; Klebsiella pneumoniae [Yamanaka 1975]

Crystal structure:
- three X-ray structures of D-arabinose isomerase in complexes with 2-methyl-2,4-pentadiol, glycerol and L-fucitol are determined at resolutions of 1.77, 1.60 and 2.60 A, respectively; Aeribacillus pallidus [Takeda 2010]

Cloning:
- expressed in Escherichia coli ER2566 cells; Dictyoglomus turgidum [Hong 2012]
- for over-expression in Escherichia coli JM109 cells; Aeribacillus pallidus [Takeda 2010]
- into the vector pGEM-T Easy, and subsequently into the vector pET15b for expression in Escherichia coli ER2566 cells; Caldicellulosiruptor saccharolyticus [Ju 2010]
- nucleotide sequence of the gene fucI; Escherichia coli [Lu 1989]
- organization of the fuc regulon specifying L-fucose dissimilation as determined by gene cloning; Escherichia coli [Chen 1987]
- overexpression in Escherichia coli; Escherichia coli [Seemann 1997]

Purification:
- heat treatment and His-Trap affinity chromatography; Dictyoglomus turgidum [Hong 2012]
- on a His-Trap HP column; Caldicellulosiruptor saccharolyticus [Ju 2010]
- using an anion-exchange column, Q Sepharose high performance, a hydrophobic interaction column, RESOURCE PHE, and an anion-exchange column, RESOURCE Q; Aeribacillus pallidus [Takeda 2010]

Application:
- medicine (the Streptococcus pneumoniae fucose-processing pathway has a nonmetabolic role in the interaction of this bacterium with its human host); Streptococcus pneumoniae [Higgins 2014]
- synthesis (two-step enzymatic strategy for the synthesis of 6-deoxy-L-sorbose. First, the isomerization of L-fucose to L-fuculose,and the epimerization of L-fuculose to 6-deoxy-L-sorbose catalyzed by D-tagatose 3-epimerase are coupled with the targeted phosphorylation of 6-deoxy-L-sorbose by human fructose kinase in a one-pot reaction. In the second reaction step, the phosphate group of the 6-deoxy-L-sorbose 1-phosphate is hydrolyzed with acid phosphatase to produce 6-deoxy-L-sorbose in 81% yield with regard to L-fucose); Escherichia coli [Wen 2016]

Names used:
- FcsI; Streptococcus pneumoniae [Higgins 2014]
- FucI; Escherichia coli [Wen 2016]
- L-Fucose isomerase (D-arabinose isomerase, bifunctional enzyme); Aeribacillus pallidus, Caldicellulosiruptor saccharolyticus [Takeda 2010, Ju 2010]

References:
[Garcia-Junceda 1995] Garcia-Junceda, E.; Shen, G.J.; Alajarin, R.; Wong, C.H. Cloning and overexpression of rhamnose isomerase and fucose isomerase (1995), Bioorg. Med. Chem., 3, 1349-1355.
[Mortlock 1966] Mortlock, R.P. D-Arabinose isomerase (1966), Methods Enzymol., 9, 583-585.
[Oliver 1969] Oliver, E.J.; Mortlock, R.P. Competitive inhibition of an L-fucose isomerase activity by dithiothreitol (1969), Biochem. Biophys. Res. Commun., 36, 24-29.
[Oliver 1971a] Oliver, E.J.; Mortlock, R.P. Metabolism of D-arabinose by Aerobaceter aerogenes: Purification of the isomerase (1971), J. Bacteriol., 108, 293-299.
[Oliver 1971b] Oliver, E.J.; Mortlock, R.P. Growth of Aerobacter aerogenes on D-arabinose: origin of the enzyme activities (1971), J. Bacteriol., 108, 287-292.
[Boulter 1973] Boulter, J.R.; Gielow, W.O. Properties of D-arabinose isomerase purified from two strains of Escherichia coli (1973), J. Bacteriol., 113, 687-696.
[Izumori 1974] Izumori, K.; Yamanaka, K. Purification and crystallization of D-arabinose (L-fucose) isomerase from Aerobacter aerogenes by polyethylene glycol (1974), Agric. Biol. Chem., 38, 267-273.
[Yamanaka 1975] Yamanaka, K.; Izumori, K. D-Arabinose (L-fucose) isomerase from Aerobacter aerogenes (1975), Methods Enzymol., 41B, 462-465.
[Yamanaka 1976] Yamanaka, K.; Izumori, K. Inhibition of D-arabinose (L-fucose) isomerase activity by Tris and its analogues (1976), Agric. Biol. Chem., 40, 439-440.
[Old 1977] Old, D.C.; Mortlock, R.P. The metabolism of D-arabinose by Salmonella typhimurium (1977), J. Gen. Microbiol., 101, 341-344.
[Izumori 1979] Izumori, K.; Yamanaka, K. Activation and inhibition of D-arabinose isomerase of Klebsiella aerogenes by L-histidine (1979), Agric. Biol. Chem., 43, 1993-1994.
[Bartkus 1986] Bartkus, J.M.; Mortlock, R.P. Isolation of a mutation resulting in constitutive synthesis of L-fucose catabolic enzymes (1986), J. Bacteriol., 165, 710-714.
[Seemann 1997] Seemann, J.E.; Schulz, G.E. Structure and mechanism of L-fucose isomerase from Escherichia coli (1997), J. Mol. Biol., 273, 256-268.
[LeBlanc D.J.; Mortlock 1971] LeBlanc D.J.; Mortlock, R.P. Metabolism of D-arabinose: a new pathway in Escherichia coli (1971), J. Bacteriol., 106, 90-96.
[Lu 1989] Lu, Z.; Lin, E.C.C. The nucleotide sequence of Escherichia coli genes for L-fucose dissimilation (1989), Nucleic Acids Res., 17, 4883-4884.
[Chen 1987] Chen, Y.M.; Zhu, Y.; Lin, E.C.C. The organization of the fuc regulon specifying L-fucose dissimilation in Escherichia coli K12 as determined by gene cloning (1987), Mol. Gen. Genet., 210, 331-337.
[Martin 1976] Martin, E.J.St.; Mortlock, R.P. Natural and altered induction of the L-fuccose catabolic enzymes in Klebsiella aerogenes (1976), J. Bacteriol., 127, 91-97.
[Takeda 2010] Takeda, K.; Yoshida, H.; Izumori, K.; Kamitori, S. X-ray structures of Bacillus pallidus D-arabinose isomerase and its complex with L-fucitol (2010), Biochim. Biophys. Acta, 1804, 1359-1368.
[Ju 2010] Ju, Y.H.; Oh, D.K. Characterization of a recombinant L-fucose isomerase from Caldicellulosiruptor saccharolyticus that isomerizes L-fucose, D-arabinose, D-altrose, and L-galactose (2010), Biotechnol. Lett., 32, 299-304.
[Hong 2012] Hong, S.H.; Lim, Y.R.; Kim, Y.S.; Oh, D.K. Molecular characterization of a thermostable L-fucose isomerase from Dictyoglomus turgidum that isomerizes L-fucose and D-arabinose (2012), Biochimie, 94, 1926-1934.
[Wen 2016] Wen, L.; Huang, K.; Zheng, Y.; Liu, Y.; Zhu, H.; Wang, P. A two-step strategy for the preparation of 6-deoxy-L-sorbose (2016), Bioorg. Med. Chem. Lett., 26, 4358-4361 .
[Higgins 2014] Higgins, M.; Suits, M.; Marsters, C.; Boraston, A. Structural and functional analysis of fucose-processing enzymes from Streptococcus pneumoniae (2014), J. Mol. Biol., 426, 1469-1482 .